Coenzyme A biosynthesis in Vibrio vulnificus (strain CMCP6)

Class: Cofactor biosynthesis

Sub-pathway: CoA from (R)-pantothenate
Step 1 of 5: Pantothenate kinase, gene coaA (VV1_1200), UniProt Q8DD30, EC 2.7.1.33
  (R)-pantothenate + ATP = (R)-4'-phosphopantothenate + ADP + H(+) [RHEA:16373]
  Location: Cytoplasm
  Evidence for the pathway: by sequence model
Step 2 of 5: Coenzyme A biosynthesis bifunctional protein CoaBC, gene coaBC (VV1_0828), UniProt Q8DDX8, EC 4.1.1.36, 6.3.2.5
  N-[(R)-4-phosphopantothenoyl]-L-cysteine + H(+) = (R)-4'-phosphopantetheine + CO2 [RHEA:16793]
  (R)-4'-phosphopantothenate + L-cysteine + CTP = N-[(R)-4-phosphopantothenoyl]-L-cysteine + CMP + diphosphate + H(+) [RHEA:19397]
  Cofactors: Mg(2+), FMN
  Evidence for the pathway: by sequence model
Step 3 of 5: Coenzyme A biosynthesis bifunctional protein CoaBC, gene coaBC (VV1_0828), UniProt Q8DDX8, EC 4.1.1.36, 6.3.2.5
  N-[(R)-4-phosphopantothenoyl]-L-cysteine + H(+) = (R)-4'-phosphopantetheine + CO2 [RHEA:16793]
  (R)-4'-phosphopantothenate + L-cysteine + CTP = N-[(R)-4-phosphopantothenoyl]-L-cysteine + CMP + diphosphate + H(+) [RHEA:19397]
  Cofactors: Mg(2+), FMN
  Evidence for the pathway: by sequence model
Step 4 of 5: Phosphopantetheine adenylyltransferase, gene coaD (VV1_0819), UniProt Q8DDY6, EC 2.7.7.3
  (R)-4'-phosphopantetheine + ATP + H(+) = 3'-dephospho-CoA + diphosphate [RHEA:19801]
  Cofactors: Mg(2+)
  Location: Cytoplasm
  Evidence for the pathway: by sequence model
Step 5 of 5: Dephospho-CoA kinase, gene coaE (VV1_1622), UniProt Q56741, EC 2.7.1.24
  3'-dephospho-CoA + ATP = ADP + CoA + H(+) [RHEA:18245]
  Location: Cytoplasm
  Function: Catalyzes the phosphorylation of the 3'-hydroxyl group of dephosphocoenzyme A to form coenzyme A.
  Evidence for the pathway: by sequence model
